Vanadates
Xenopus laevis, Comparative Toxicogenomics Database, MeSH D014638

Vanadates results in increased activity of protein:
- CFTR (PMID 15240343)
